Ortholog: crotonyl-CoA carboxylase/reductase
KEGG ortholog K14446
Symbol: ccr
EC: 1.3.1.85

## Reactions catalysed
- (2S)-Ethylmalonyl-CoA + NADP+ <=> Crotonoyl-CoA + CO2 + NADPH + H+ (R09291)

## Pathways
- Glyoxylate and dicarboxylate metabolism (map00630)
- Metabolic pathways (map01100)
- Microbial metabolism in diverse environments (map01120)
- Carbon metabolism (map01200)

## Modules
- Ethylmalonyl pathway (M00373)

## Functional classification
- Enzymes > 1. Oxidoreductases > 1.3  Acting on the CH-CH group of donors > 1.3.1  With NAD+ or NADP+ as acceptor > 1.3.1.85  crotonyl-CoA carboxylase/reductase

## Cross-references
- COG: COG0604
- GO: 0043880

## References
- Erb TJ et al. Synthesis of C5-dicarboxylic acids from C2-units involving crotonyl-CoA carboxylase/reductase: the ethylmalonyl-CoA pathway. Proc Natl Acad Sci U S A 104:10631-6 (2007) doi:10.1073/pnas.0702791104
